ROS can activate cytosolic ATM
Ataxia Telangiectasia Mutated Protein Kinase: A Potential Master Puppeteer of Oxidative Stress-Induced Metabolic Recycling. Marguerite Blignaut, et al. Oxid Med Cell Longev. 2021;2021:8850708. PMC8032526, F1

ROS can activate cytosolic ATM. ATM is activated in response to both endogenous and exogenous ROS, as well as NO at Cys2991, where it forms a disulphide bond. Once activated, it phosphorylates LKB1 at Thr366 which phosphorylates AMPK and drives the inhibition of mTORC1 through TSC2. The inhibition of mTORC1 phosphorylates ULK1 at Ser757, whilst AMPK phosphorylates ULK1 at Ser313. This initiates autophagy and the formation of an autophagosome that targets peroxisomes specifically for degradation through the ATM-mediated ubiquitination of PEX5. It is currently unknown whether ATM is involved in either the activation of AMPK or suppression of mTOR in response to ROS to induce mitophagy. ATM mediates PINK/Parkin mitophagy pathway in response to spermidine treatment, which induces ROS and consequently activate ATM, that is then recruited to the permeabilized mitochondrial membrane where it colocalize with PINK and drives the recruitment of Parkin which is ubiquitinated. The ubiquitin chain binds to LC3 (green balls) on the autophagosome, which then engulfs damaged mitochondria for lysosomal degradation (not shown). Hypoxia or mitochondrial uncoupling can also activate ULK1, driving its translocation to the damaged mitochondrion membrane where it phosphorylates FUNDC1, which enhances its binding to LC3, whereas the dephosphorylation of FUNDC1 by PGAM5 also allows FUNDC1 to directly interact with LC3. BNIP and NIX can act as mitochondrial receptors in response to hypoxia when the mitochondrial membrane is not permeabilized and bind to LC3 on the autophagosome. Damaged mitochondria produce less ATP that activates AMPK, which in turn phosphorylates ULK1 and activates the Beclin1-VSP34-VSP15 complex and drives the formation of an autophagosome. Damaged mitochondria can also produce ROS which inhibits mTOR and leads to the activation of autophagy.

Candidate Homo sapiens genes, from OCR of the figure and alias matching: LRPAP1, GTF2H1, SQSTM1, KHDRBS1, NUP62, DCTN4, TSC2, ATM
